# UDPglucuronate beta-D-glucuronosyltransferase(acceptor-unspecific)
KEGG reaction R04354

Equation
2-Methoxy-17beta-estradiol + UDP-glucuronate <=> 2-Methoxy-estradiol-17beta 3-glucuronide + UDP

Compounds
UDP (C00015, C9H14N2O12P2)
UDP-glucuronate (C00167, C15H22N2O18P2)
2-Methoxy-17beta-estradiol (C05302, C19H26O3)
2-Methoxy-estradiol-17beta 3-glucuronide (C11131, C25H34O9)

Substrate-product pairs
UDP / UDP-glucuronate (RC00005)
2-Methoxy-17beta-estradiol / 2-Methoxy-estradiol-17beta 3-glucuronide (RC00171)

Pathways
Steroid hormone biosynthesis (map00140)

Enzymes
glucuronosyltransferase (EC 2.4.1.17)

Orthologs
glucuronosyltransferase (UGT, K00699): human UGT2B11, UGT2A1, UGT2B28, UGT1A10, UGT1A8, UGT1A7, UGT1A6, UGT1A5, UGT1A9, UGT1A4, UGT1A1, UGT1A3, UGT2A2, UGT2B4, UGT2B7, UGT2B10, UGT2B15, UGT2B17, UGT2A3
